Pathway figure: Systemic (I) and central nervous system (II) responses to physical exercise
Paper: BDNF as a Promising Therapeutic Agent in Parkinson’s Disease. Ewelina Palasz, et al. Int J Mol Sci. 2020 Feb;21(3):1170. PMC7037114, F4
Candidate Homo sapiens genes, from OCR of the figure and alias matching: BDNF, NTRK2, MAPK14, MAPK3, MAPK8, MAPK11, MAPK13, MAPK12, MAPK1, MAPK9, MAPK10, MAK, AKT2, AKT3, AKT1, TH, ATF2, CREB5, CREB3, CREB3L3, ATF1, CREB1, CREM, CREB3L2, CREB3L1, CREB3L4

Caption: Systemic (I) and central nervous system (II) responses to physical exercise. (I) Physical exercise promotes angiogenesis and neuroplasticity, and anti-oxidation counteracts oxidative stress. (II) Physical exercise increases BDNF affinity to the TrkB receptor (1) enhancing a cascade of intracellular signals, including MAPK/ERK1/2–IP3/Akt pathway (2) that inhibits apoptosis and free radical release—ROS (A) on the one hand, and phosphorylation of transcription factor CREB on the other (3); the latter, by attaching to the CRE elements in the cell nucleus, increases the transcription of the tyrosine hydroxylase gene (4) responsible for conversion of tyrosine to L-DOPA, from which DA is formed, and transcription of genes (5) that promote the survival processes, thereby blocking apoptosis and inhibiting the formation of ROS (B). Akt—Akt enzyme, also known as protein kinase B, BDNF—brain-derived neutrophic factor, CREB—cyclicAMP-response element-binding protein, DA—dopamine, ERK—extracellular signal-regulated kinases, IP3—inositol trisphosphate, L-DOPA—levodopa, MAPK—mitogen-activated protein kinase, ROS—reactive oxygen species, TrkB—tropomyosin receptor kinase B.
